Reaction: acetyl-CoA:desacetylmycothiol N-acetyltransferase
KEGG reaction R09622

[Equation]
1-O-[2-(L-Cysteinamido)-2-deoxy-alpha-D-glucopyranosyl]-1D-myo-inositol + Acetyl-CoA <=> Mycothiol + CoA

[Compounds]
  CoA (C00010, C21H36N7O16P3S)
  Acetyl-CoA (C00024, C23H38N7O17P3S)
  Mycothiol (C06717, C17H30N2O12S)
  1-O-[2-(L-Cysteinamido)-2-deoxy-alpha-D-glucopyranosyl]-1D-myo-inositol (C19703, C15H28N2O11S)

[Substrate-product pairs]
  CoA / Acetyl-CoA (RC00004)
  Mycothiol / 1-O-[2-(L-Cysteinamido)-2-deoxy-alpha-D-glucopyranosyl]-1D-myo-inositol (RC00064)

[Enzymes]
  mycothiol synthase (EC 2.3.1.189)
